RHEA:55276: 9-cis-retinol + tetradecanoyl-CoA = 9-cis-retinyl tetradecanoate + CoA

Left side:
- 9-cis-retinol: CHEBI:78272; formula C20H30O, charge 0; SMILES CC1=C(/C=C/C(C)=C\C=C\C(C)=C\CO)C(C)(C)CCC1
- tetradecanoyl-CoA [myristoyl-CoA(4−)]: CHEBI:57385; formula C35H58N7O17P3S, charge -4; SMILES CCCCCCCCCCCCCC(=O)SCCNC(=O)CCNC(=O)[C@H](O)C(C)(C)COP(=O)([O-])OP(=O)([O-])OC[C@H]1O[C@@H](n2cnc3c(N)ncnc32)[C@H](O)[C@@H]1OP(=O)([O-])[O-]
Right side:
- 9-cis-retinyl tetradecanoate: CHEBI:138691; formula C34H56O2, charge 0; SMILES CCCCCCCCCCCCCC(=O)OC/C=C(C)/C=C/C=C(C)\C=C\C1=C(C)CCCC1(C)C
- CoA [coenzyme A(4−)]: CHEBI:57287; formula C21H32N7O16P3S, charge -4; SMILES CC(C)(COP(=O)([O-])OP(=O)([O-])OC[C@H]1O[C@@H](n2cnc3c(N)ncnc32)[C@H](O)[C@@H]1OP(=O)([O-])[O-])[C@@H](O)C(=O)NCCC(=O)NCCS
Reaction SMILES (left to right): CC1=C(/C=C/C(C)=C\C=C\C(C)=C\CO)C(C)(C)CCC1.CCCCCCCCCCCCCC(=O)SCCNC(=O)CCNC(=O)[C@H](O)C(C)(C)COP(=O)([O-])OP(=O)([O-])OC[C@H]1O[C@@H](N2C=NC3=C2N=CN=C3N)[C@H](O)[C@@H]1OP(=O)([O-])[O-]>>CCCCCCCCCCCCCC(=O)OC/C=C(C)/C=C/C=C(C)\C=C\C1=C(C)CCCC1(C)C.CC(C)(COP(=O)([O-])OP(=O)([O-])OC[C@H]1O[C@@H](N2C=NC3=C2N=CN=C3N)[C@H](O)[C@@H]1OP(=O)([O-])[O-])[C@@H](O)C(=O)NCCC(=O)NCCS
Status: approved, chemically balanced.
Specific form of: 9-cis-retinol + a fatty acyl-CoA = 9-cis-retinyl ester + CoA (RHEA:78263)

Enzymes curated in Swiss-Prot (2 proteins, 2 organisms):
- Mus musculus (Mouse): Awat2, Acyl-CoA wax alcohol acyltransferase 2 (Q6E1M8; physiological direction left-to-right; experimental; PMID:28096191)
- Homo sapiens (Human): AWAT2, Acyl-CoA wax alcohol acyltransferase 2 (Q6E213; physiological direction left-to-right; by similarity)

Literature: PMID:28096191
